# TDP2 (tyrosyl-DNA phosphodiesterase 2)

Organism: Homo sapiens
Source: PhosphoSitePlus regulatory sites

Modified sites with a known effect (1):
- S60 phosphorylation: EMERALNsYFEPPVE | domain UBA_4 | function: enzymatic activity, induced | process: DNA repair, induced | PMID 26701725

Protein type: EC 3.1.4.-; Inhibitor; Nucleolus
UniProt: O95551
